Organism: Rattus norvegicus
Source: miRTarBase
Content: experimentally tested microRNA to target interactions; genes are those of the organism named

Repressed targets with strong evidence (1):
- Mkrn3 (makorin, ring finger protein, 3): Luciferase reporter assay, Western blotting, qRT-PCR; PMID 31697675

microRNA: rno-miR-30b-3p
